# CSF3
Organism: Homo sapiens

Complexes listed under this subunit:
- CSF3, CSF3R [PDB; PDB:2d9q]
- CSF3 x3 [PDB; PDB:5gw9, PDB:1rhg]